MNXR195266: riboflavin synthase

Reaction: 6,7-Bis(trifluoromethyl)-8-ribityllumazine hydrate (MNXM1137541) + Riboflavin synthase (MNXM1137542) = Enzyme-ligand complex (MNXM162296)
Not balanced or not checked.
EC numbers: 2.5.1.9 (riboflavin synthase)

The same reaction in each source database:
- SABIO-RK 15902: 6,7-Bis(trifluoromethyl)-8-ribityllumazine hydrate + Riboflavin synthase = Enzyme-ligand complex
